Regulon: HypR regulon
Species: Shewanella woodyi ATCC 51908
Database: RegPrecise 3
Biological process: Proline and 4-hydrohyproline utilization
Effector: Proline; 4-hydroxyproline
Regulator family: GntR/Others
Regulator locus tag: Swoo_2825
Regulog: HypR - Shewanellaceae
Regulator type: Transcription factor
Regulation mode: activator (repressor)
Size: 13 genes in 9 operons
Method: comparative genomics reconstruction; positions are relative to the first gene's start codon

Regulated operons:
- COG2423. Site: TTGGTATACAAT at -33 (score 4.5). Genes: COG2423 (Swoo_3726): Predicted ornithine cyclodeaminase, mu-crystallin homolog.
- pdtP. Site: AATGTATAAAAT at -29 (score 4.5). Genes: pdtP (Swoo_2598): Predicted proline dipeptide/tripeptide permease, MFS family.
- colA1. Site: ACTTTATACAAT at -35 (score 4.6). Genes: colA1 (Swoo_3449): Microbial collagenase, secreted (EC 3.4.24.3).
- prdP. Site: TTTGTATATTTT at -126 (score 3.6). Genes: prdP (Swoo_1099): Proline dipeptidase.
- colA2. Site: ATTGTATCCAAA at -28 (score 4.7). Genes: colA2 (Swoo_0042): Microbial collagenase, secreted (EC 3.4.24.3).
- putA. Site: ATTGTATACAAA at -124 (score 5.4). Genes: putA (Swoo_0714): Proline dehydrogenase (EC 1.5.99.8) (Proline oxidase) / Delta-1-pyrroline-5-carboxylate dehydrogenase (EC 1.5.1.12).
- ampP. Site: AAAATATACAAA at -94 (score 3.6). Genes: ampP (Swoo_2816): Xaa-Pro aminopeptidase (EC 3.4.11.9).
- hypE2-hypO. Sites: ATTGTATACAAT at -106 (score 5.3); ATTGCATACAAA at -32 (score 4.9). Genes: hypE2 (Swoo_2821): Proline racemase /4-hydroxyproline epimerase (EC 5.1.1.8); hypO (Swoo_2820): D-amino acid dehydrogenase (EC 1.4.99.1) family protein in hydroxy-L-proline catabolic cluster.
- hypD-hypE-hypH-hypR. Sites: TTTGTATGCAAT at -169 (score 4.9); ATTGTATACAAT at -95 (score 5.3). Genes: hypD (Swoo_2822): 1-pyrroline-4-hydroxy-2-carboxylate deaminase (EC 3.5.4.22); hypE (Swoo_2823): Proline racemase / 4-hydroxyproline epimerase (EC 5.1.1.8); hypH (Swoo_2824): Ketoglutarate semialdehyde dehydrogenase (EC 1.2.1.26) # hydroxy-L-proline-inducible; hypR (Swoo_2825): Predicted regulator for proline and hydroxyproline utilization, GntR family.
